Pathway figure: Strain engineering and bioprocessing strategies for biobased production of porphobilinogen in Escherichia coli
Paper: Strain engineering and bioprocessing strategies for biobased production of porphobilinogen in Escherichia coli. Davinder Lall, et al. Bioresour Bioprocess. 2021;8(1):122. PMC8668860, F1

Caption: Schematic representation of the natural metabolism and the implemented Shemin pathway for PBG and porphyrin biosynthesis in E. coli from glycerol. Metabolic pathways outlined: glycolysis, glycine biosynthesis, pyruvate carboxylation, and oxidative TCA cycle (in black); glyoxylate shunt in the TCA cycle (in light brown); reductive branch of TCA cycle (in blue); Shemin/C4 pathway and its key precursors (in green); porphyrin formation (in red). Colored proteins: mutations (in red); heterologous expression (in purple); carbon source: glycerol (in blue). Metabolite abbreviations: 5,10-MTH 5,10-methenyltetrahydrofolic acid, 5-ALA 5-aminolevulinic acid, 3-PG 3-phosphoglycerate, 3-PP 3-phosphooxypyruvate, O-P-Serine O-phospho-L-serine, PBG porphobilinogen; HMB hydroxymethylbilane, PEP phosphoenolpyruvate, CoA coenzyme A. The number of carbon atoms for each metabolite is specified in orange/red. Protein abbreviations: AceA isocitrate lyase, AceB malate synthase A, AceK isocitrate dehydrogenase kinase/phosphatase, AckA acetate kinase, AdhE aldehyde-alcohol dehydrogenase, FHL formate hydrogenlyase, HemA 5-aminolevulinate synthase, HemB 5-aminolevulinate dehydratase, HemC porphobilinogen deaminase, IclR AceBAK operon repressor, IDH isocitrate dehydrogenase, IDH-P isocitrate dehydrogenase-phosphate, LdhA lactate dehydrogenase A, PC pyruvate carboxylase, PckA phosphoenolpyruvate carboxykinase, PDH pyruvate dehydrogenase, PFL pyruvate formate-lyase, PK pyruvate kinase, PPC phosphoenolpyruvate carboxylase, Pta phosphotransacetylase, SdhA succinate dehydrogenase complex (subunit A)
